N-methyl-L-tryptophan oxidase (solA, b1059, UniProt P40874); also called MTOX

Organism: Escherichia coli K-12 MG1655
EC: 1.5.3.-
General function: Involved in oxidoreductase activity
Specific function: Catalyzes the oxidative demethylation of N-methyl-L- tryptophan. Can also use other N-methyl amino acids, including sarcosine, which, however, is a poor substrate

Metabolites:
Formaldehyde; Glycine; Hydrogen peroxide; L-Tryptophan; N-Methyltryptophan; Oxygen; Sarcosine; Water

Gene Ontology:
Function: catalytic activity; oxidoreductase activity

References:
PMID 9278503, PMID 16738553, PMID 18186483, PMID 11170472, PMID 11170473, PMID 8973328, PMID 8905232, PMID 10220347